Adenosylcobalamin biosynthesis in Propionibacterium freudenreichii subsp. shermanii (strain ATCC 9614 / DSM 4902 / CIP 103027 / NCIMB 8099 / CIRM-BIA1)

Class: Cofactor biosynthesis

Member: Cobalt transport protein CbiM, gene cbiM (PFREUD_04590), UniProt D7GIS1
  Location: Cell membrane; Multi-pass membrane protein
  Function: Part of the energy-coupling factor (ECF) transporter complex CbiMNOQ involved in cobalt import.
  Evidence for the pathway: by sequence model
